TNNT3 (troponin T type 3 (skeletal, fast))
Signalling relations curated in SPIKE. Organism: Homo sapiens.

- Interacts with: HAP1 (IP) [PMID 16169070, 16713569]; SNUPN (IP) [PMID 16169070]